Complex: PR-DUB complex
Organism: Homo sapiens
Complex Portal accession: CPX-414

A polycomb repressive deubiquitinase complex that specifically mediates deubiquitination of histone H2A (but not H2B) monoubiquitinated at Lys-119 (H2AK119ub1) in nucleosomes.

Gene Ontology: cysteine-type deubiquitinase activity (GO:0004843); PR-DUB complex (GO:0035517)

Components:
1. ASXL1 (Polycomb group protein ASXL1, UniProt Q8IXJ9)
2. BAP1 (Ubiquitin carboxyl-terminal hydrolase BAP1, UniProt Q92560)

EC: 3.4.19.12
hu.MAP: huMAP3_04684.1
Evidence: physical interaction evidence used in manual assertion (ECO:0000353); intact:EBI-6273698
References: PMID 20436459